A pathway in Homo sapiens.

Steps of the pathway:
- TGF-B (TGFB1) {P} leads to PI3K [thyroid cell]
- TGF-B (TGFB1) {P} leads to MAPK [thyroid cell]
- TGF-B (TGFB1) {P} leads to SMAD3 {P}:SMAD4:SMAD2 {P} complex
- PI3K [thyroid cell] leads to (MAPK3 {P}, MAPK1 {P})
- (MAPK3 {P}, MAPK1 {P}) leads to Late Response TF; EMT Transcription Factors; Early Response TF (RUNX2, ID1, SNAI1, SNAI2)
- Late Response TF; EMT Transcription Factors; Early Response TF (RUNX2, ID1, SNAI1, SNAI2) -> Mesenchymal Markers (N-CAD (CDH2), TNC, FN1, CDH6, VIM) (transcription/translation)
- Late Response TF; EMT Transcription Factors; Early Response TF (RUNX2, ID1, SNAI1, SNAI2) inhibits Epithelial Markers (CDH16, E-CAD (CDH1)) (dashed line)
- SMAD3 {P}:SMAD4:SMAD2 {P} complex leads to Late Response TF; EMT Transcription Factors; Early Response TF (RUNX2, ID1, SNAI1, SNAI2)
- (AKT2 {P}, AKT1 {P}, AKT3 {P}) leads to Late Response TF; EMT Transcription Factors; Early Response TF (RUNX2, ID1, SNAI1, SNAI2)

Gene products (20): AKT2, RUNX2, CDH16, CDH2, CDH1, TNC, MAPK3, SMAD3, SMAD4, ID1, MAPK1, FN1, SNAI1, CDH6, VIM, SMAD2, TGFB1, SNAI2, AKT1, AKT3

Pathway name: TGF-beta signaling in thyroid cells for epithelial-mesenchymal transition
Homo sapiens pathway, WikiPathways WP3859
Classified as: signaling pathway; thyroid gland cancer

This pathway is based on the Figure 7 of "Cadherin 6 Is a New RUNX2 Target in TGF-β Signalling Pathway" (see bibliography). TGF-B is a target gene in thyroid cells in the causation of cancer. When TGF-B is activated, the pathway can take 2 directions, through a SMAD pathway or a Non-Smad pathway. Through the SMAD pathway, SMAD separates into SMAD2/3, SMAD4, and involves phosphates into the nuclear signalling. Through the Non-SMAD pathway, the activation of MAPK and Pi3k  causes the activation of ERK, AKT and phosphates, and then into the nuclear signalling. Within the nuclear signalling, EMT-TF has two responses, early and late. With the early response, EMT-TF signals to Id1 and RUNX2, and with the late response, EMT-TF signals to Snai1 and Snai2. Depending on the response also dictates the type of marker that will follow. If early, N-CAD,FN1,VIM,TNC, and CDH6 all cause the activation of the Mesenchymal markers. If late, E-CAD, and CDH16 cause the inhibition of the Epithelial Markers.  

Proteins on this pathway have targeted assays available via the CPTAC Assay Portal.

Linked pathways: SMAD Pathways
Diagram labels: Non-SMAD Pathway; Thyroid cell; Nucleus
Notes on components:
- MAPK3 {P}: ERK Not Specified
- AKT1 {P}: AKT Not Specified
References:
- Sancisi V et al. (2013) Cadherin 6 is a new RUNX2 target in TGF-β signalling pathway. PLoS One. PMID 24069422